feruloyl-CoA:tyramine N-(hydroxycinnamoyl)transferase
KEGG reaction R02385

[Equation]
Feruloyl-CoA + Tyramine <=> CoA + N-Feruloyltyramine

[Compounds]
CoA (C00010, C21H36N7O16P3S)
Feruloyl-CoA (C00406, C31H44N7O19P3S)
Tyramine (C00483, C8H11NO)
N-Feruloyltyramine (C02717, C18H19NO4)

[Substrate-product pairs]
CoA / Feruloyl-CoA (RC00004)
Tyramine / N-Feruloyltyramine (RC00096)

[Enzymes]
tyramine N-feruloyltransferase (EC 2.3.1.110)

[Cross-references]
RHEA: 19688
